Curated chemical-gene interactions, Comparative Toxicogenomics Database
Organism: Mus musculus

Interactions in context:
- the compound inhibits the reaction [Oxytocin results in increased expression of OXTR protein] (PMID 27340106)
- the compound inhibits the reaction [Oxytocin results in increased expression of PTGS2 protein] (PMID 27340106)

Effects on cell and tissue processes:
- the compound inhibits the reaction [Oxytocin results in decreased uterine smooth muscle relaxation], in Uterus, Muscle, Smooth (PMID 27340106)

Compound: guizhi-fuling (MeSH C525079)
